Expression of Rice CYP450-Like Gene (Os08g01480) in Arabidopsis Modulates Regulatory Network Leading to Heavy Metal and Other Abiotic Stress Tolerance
Expression of Rice CYP450-Like Gene (Os08g01480) in Arabidopsis Modulates Regulatory Network Leading to Heavy Metal and Other Abiotic Stress Tolerance. Arti Rai, et al. PLoS One. 2015;10(9):e0138574. PMC4581635, F5

Pathway studio is utilized for finding common molecular connections between the proteins/transcription factors encoded by the expressed probe sets. This software analyses through the ResNet database for all known interactions between genes/proteins such as regulation and their expression. Each arrow indicates interactions between genes and a cell process pathway.
